Curated chemical-gene interactions, Comparative Toxicogenomics Database
Organism: Xenopus laevis

The compound results in increased expression of mRNA:
- SLC5A5 (PMID 25953703)

Compound: captax (MeSH C005563)
